Peptides (cpd27839) in ModelSEED biochemistry

formula R, charge 0; SMILES *

MetaCyc Peptides

Formed in:
- H2O + General-Protein-Substrates <=> Amino-Acids-20 + Peptides (rxn18028, EC 3.4.11.-)
- General-Protein-Substrates <=> 2 Peptides (rxn18029, EC 3.4.21.102, 3.4.21.65)
- H2O + Protein-With-N-Terminal-Tryptophans <=> L-Tryptophan + H+ + Peptides (rxn18030, EC 3.4.11.17)
- H2O + Protein-With-N-Terminal-Met <=> L-Methionine + H+ + Peptides (rxn18031, EC 3.4.11.18)
- H2O + Protein-With-N-Terminal-D-AminoAcids <=> H+ + D-Amino-Acids + Peptides (rxn18032, EC 3.4.11.19)
- H2O + L-PROLYL-PEPTIDES <=> L-Proline + Peptides (rxn18036, EC 3.4.11.5)
- H2O + L-Glutamyl-Peptides <=> L-Glutamate + 2 H+ + Peptides (rxn18037, EC 3.4.11.7)
- H2O + POLYPEPTIDE <=> Peptides + TRIPEPTIDES (rxn18051, EC 3.4.14.10)
- H2O + General-Protein-Substrates <=> DIPEPTIDES + Peptides (rxn18052, EC 3.4.14.11)
- Peptides-with-pro-in-3rd-position <=> Peptides + Prolyltripeptides (rxn18053, EC 3.4.14.12)
- H2O + OLIGOPEPTIDES <=> DIPEPTIDES + Peptides (rxn18054, EC 3.4.15.5)
- H2O + POLYPEPTIDE <=> DIPEPTIDES + Peptides (rxn18055, EC 3.4.14.5)
- H2O + OLIGOPEPTIDES <=> Amino-Acids-20 + Peptides (rxn18059, EC 3.4.16.2)
- H2O + Protein-Amino-Acids <=> L-2-AMINO-ACID + Peptides (rxn18069, EC 3.4.17.16)
- H2O + 5-OXOPROLYL-PEPTIDE <=> 5-Oxoproline + Peptides (rxn18075, EC 3.4.19.3)
- Protein-gamma-glutamates <=> L-Glutamate + Peptides (rxn18077, EC 3.4.19.9)
- H2O + Caseins <=> Peptides (rxn18078, EC 3.4.21.101)
- MONOMER-13622 <=> MONOMER-13623 + Peptides (rxn18089, EC 3.4.21.120)
- H2O + Collagens <=> Peptides (rxn18092, EC 3.4.21.32)
- Prothrombins <=> 2 Peptides + Thrombins (rxn18101, EC 3.4.21.60)
- Factor-Va <=> Peptides (rxn18103, EC 3.4.21.69)
- Fibrin <=> Peptides (rxn18104, EC 3.4.21.7)
- OLIGOPEPTIDES <=> 2 Peptides (rxn18109, EC 3.4.24.70)
- H2O + coagulogen <=> Coagulin + Peptides (rxn18112, EC 3.4.21.86)
- H2O + Peptides-with-Leader-Sequence <=> Leader-Sequences + Peptides (rxn18115, EC 3.4.21.89)
- H2O + TRYPSINOGENS <=> Peptides + trypsins (rxn18117, EC 3.4.21.9)
- H2O + helper-component-proteinease <=> Cleaved-Helper-Comp-Proteinease + Peptides (rxn18128, EC 3.4.22.45)
- H+ <=> Peptides (rxn18129, EC 3.4.22.53)
- General-Protein-Substrates <=> Peptides (rxn18134, EC 3.4.24.63)
- H2O + alpha-Factor <=> 2 Peptides (rxn18135, EC 3.4.23.35)
- H2O + Caseins <=> 2 Peptides (rxn18139, EC 3.4.23.4)
- type-IV-prepillin <=> Cleaved-Type-IV-Prepillins + Peptides (rxn18140, EC 3.4.23.43)
- Glu-plasminogens <=> Peptides + Plasmins (rxn18142, EC 3.4.23.48)
- Procollagens <=> Peptides + cleaved-procollagen (rxn18144, EC 3.4.24.14)
- H2O + Procollagens <=> C-terminal-propeptides-of-procollagen + Peptides (rxn18145, EC 3.4.24.19)
- Collagens <=> Peptides (rxn18146, EC 3.4.24.3)
- H2O + Peptidoglycans <=> N-Acetylmuramate + Peptides (rxn18147, EC 3.5.1.28)
- H2O + General-Protein-Substrates <=> Peptides (rxn18148, EC 3.4.24.55)
- POLYPEPTIDE <=> Peptides (rxn18149, EC 3.4.24.56)
- H2O + O-Sialoglycoproteins <=> Peptides (rxn18150, EC 3.4.24.57)
- Mitochondrial-Preproteins <=> Peptides + Processed-Mitochondrial-Proteins (rxn18152, EC 3.4.24.64)
- Collagens <=> 2 Peptides (rxn18155, EC 3.4.24.7)
- big-endothelin <=> Peptides + endothelin-1 (rxn18156, EC 3.4.24.71)
- H2O + General-Protein-Substrates <=> 2 Peptides (rxn18158, EC 3.4.24.-, 3.4.24.76)
- H2O [inside] + ATP [inside] + Peptides [inside] => ADP [inside] + Phosphate [inside] + H+ [inside] + Peptides [outside] (rxn18696, EC 3.6.3.43)
- H2O + N-Acetyl-Peptides <=> 2 H+ + N-Acylated-Amino-Acids + Peptides (rxn19054, EC 3.4.19.1)
- H2O + Prot-Alanines <=> L-Alanine + Peptides (rxn19083, EC 3.4.17.6)
- 5-L-GLUTAMYL-PEPTIDE + Amino-Acids-20 <=> 5-L-GLUTAMYL-L-AMINO-ACID + Peptides (rxn19758, EC 2.3.2.2)
- H2O + Peptide-C-terminal-Glycines <=> Glycine + Peptides (rxn19847, EC 3.4.17.4)
- H2O + Protein-Amino-Acids <=> Basic-Amino-Acids + Peptides (rxn20061, EC 3.4.17.3)
- H2O + Prot-Glycinamides <=> 2-aminoacetamide + Peptides (rxn20514, EC 3.4.19.2)
- Factor-VIIIa <=> Peptides (rxn21126, EC 3.4.21.69)
- H2O + ATP + General-Protein-Substrates <=> ADP + Phosphate + 2 Peptides (rxn21426, EC 3.4.25.2)
- IGFBP4 <=> 2 Peptides (rxn22053, EC 3.4.24.79)
- IGFBP5 <=> 2 Peptides (rxn22054, EC 3.4.24.79)
- RAD21-Cohesin-Subunits <=> 2 Peptides (rxn22055, EC 3.4.22.49)
- Protein-S-farnesyl-L-cysteines <=> PROTEIN-C-TERMINAL-S-ETC-CYSTEINE + Peptides (rxn22058, EC 3.4.24.84)
- Collagenases <=> Peptides + Procollagenases (rxn22059, EC 3.4.24.80)
- L-Cysteine-Desulfurases-with-Prosequence <=> L-Cysteine-Desulfurases + Peptides (rxn22942, EC 3.4.11.26)
- H2O + Insulin-B-chains <=> Peptides (rxn23214, EC 3.4.24.32)
- H2O + cleaved-lipoprotein-signal-peptide <=> Peptides (rxn26040, EC 3.4.21.-)
- General-Protein-Substrates <=> L-Arginine + Peptides (rxn26044, EC 3.4.11.-)
- H2O [inside] + ATP [inside] + Peptides [outside] => ADP [inside] + Phosphate [inside] + H+ [inside] + Peptides [inside] (rxn27632)
Consumed in:
- Peptides <=> DIPEPTIDES (rxn18050, EC 3.4.14.1)
- Acetyl-CoA + Peptides <=> CoA + N-ACETYLPEPTIDE (rxn20510, EC 2.3.1.88)